DDX47: innate immunity interactions
Curated in InnateDB. Organism: Homo sapiens.

APP physically associates with DDX47 (physical association). protein array, PMID 21832049